Protoporphyrin-IX biosynthesis in Cronobacter sakazakii (strain ATCC BAA-894) (Enterobacter sakazakii)

Class: Porphyrin-containing compound metabolism

Sub-pathway: 5-aminolevulinate from L-glutamyl-tRNA(Glu)
Step 1 of 2: Glutamyl-tRNA reductase, gene hemA (ESA_01496), UniProt A7MKC0, EC 1.2.1.70
  (S)-4-amino-5-oxopentanoate + tRNA(Glu) + NADP(+) = L-glutamyl-tRNA(Glu) + NADPH + H(+) [RHEA:12344]
  Evidence for the pathway: by sequence model
Step 2 of 2: Glutamate-1-semialdehyde 2,1-aminomutase, gene hemL (ESA_03186), UniProt A7MGR5, EC 5.4.3.8
  (S)-4-amino-5-oxopentanoate = 5-aminolevulinate [RHEA:14265]
  Cofactors: pyridoxal 5'-phosphate
  Location: Cytoplasm
  Evidence for the pathway: by sequence model

Sub-pathway: coproporphyrinogen-III from 5-aminolevulinate
Step 2 of 4: Porphobilinogen deaminase, gene hemC (ESA_03753), UniProt A7MQJ1, EC 2.5.1.61
  4 porphobilinogen + H2O = hydroxymethylbilane + 4 NH4(+) [RHEA:13185]
  Cofactors: dipyrromethane
  Evidence for the pathway: by sequence model
Step 4 of 4: Uroporphyrinogen decarboxylase, gene hemE (ESA_03676), UniProt A7MJ78, EC 4.1.1.37
  uroporphyrinogen III + 4 H(+) = coproporphyrinogen III + 4 CO2 [RHEA:19865]
  Location: Cytoplasm
  Function: Catalyzes the decarboxylation of four acetate groups of uroporphyrinogen-III to yield coproporphyrinogen-III.
  Evidence for the pathway: by sequence model

Sub-pathway: protoporphyrinogen-IX from coproporphyrinogen-III (O2 route)
Step 1 of 1: Oxygen-dependent coproporphyrinogen-III oxidase, gene hemF (ESA_00813), UniProt A7MKX5, EC 1.3.3.3
  coproporphyrinogen III + O2 + 2 H(+) = protoporphyrinogen IX + 2 CO2 + 2 H2O [RHEA:18257]
  Cofactors: a divalent metal cation
  Location: Cytoplasm
  Function: Involved in the heme biosynthesis. Catalyzes the aerobic oxidative decarboxylation of propionate groups of rings A and B of coproporphyrinogen-III to yield the vinyl groups in protoporphyrinogen-IX.
  Evidence for the pathway: by sequence model
